One subsystem of iIT341, a genome-scale metabolic model of Helicobacter pylori 26695: 1 reaction and 1 gene.

reaction | equation | compartment | EC | gene rule | PMID
L-serine deaminase | L-Serine -> Ammonium + Pyruvate | cytosol | 4.3.1.15, 4.3.1.19, 4.3.1.17 | HP0132 | -

Subsystem: Serine Metabolism